Pathway figure: Summary of trafficking and signaling of EGFR in  human mammary epithelial cells
Paper: Regulation of Epidermal Growth Factor Receptor Signaling by  Endocytosis and Intracellular Trafficking. Patrick Burke, et al. Mol Biol Cell. 2001 Jun;12(6):1897-1910. PMC37350, F10

Caption: Summary of trafficking and signaling of EGFR in human mammary epithelial cells. Shown is a simplified diagram of the endocytic pathway. Listed below is the time period during which the EGFR traverses the different compartments after EGF addition as determined by colocalization studies. The association of different substrates with the EGFR is based on results from both 184A1 and HB2 cells.
